jag1b (ZFIN:ZDB-GENE-011128-4)
Organism: Danio rerio
Type: Gene Ontology causal activity model

Annotated activities:
- jag1b acts causally upstream of or within cranial skeletal system development [mutant phenotype: PMID 27058748]
- jag1b acts causally upstream of or within cartilage development involved in endochondral bone morphogenesis [genetic interaction: PMID 20431122]
- jag1b acts causally upstream of or within face morphogenesis [mutant phenotype: PMID 20431122]
- jag1b acts causally upstream of or within fin regeneration [mutant phenotype: PMID 23344707]
- jag1b acts causally upstream of or within liver development [genetic interaction: PMID 15509774]
- jag1b acts causally upstream of or within pancreas development [genetic interaction: PMID 15963491]
- jag1b acts causally upstream of or within Notch signaling pathway [sequence similarity: PMID 15830385]
- jag1b acts causally upstream of or within inner ear morphogenesis [mutant phenotype: PMID 17574823]
- jag1b acts causally upstream of or within thyroid gland development [mutant phenotype: PMID 23008514]
- jag1b acts causally upstream of or within intrahepatic bile duct development [genetic interaction: PMID 28974684]
- jag1b acts causally upstream of or within otolith morphogenesis [mutant phenotype: PMID 17574823]
- jag1b acts causally upstream of or within auditory receptor cell development [mutant phenotype: PMID 17574823]
- jag1b acts causally upstream of or within semicircular canal development [mutant phenotype: PMID 25617438]
- jag1b acts causally upstream of or within dorsal/ventral pattern formation [mutant phenotype: PMID 20431122]
- jag1b acts causally upstream of or within semicircular canal morphogenesis [mutant phenotype: PMID 17574823]
- jag1b acts causally upstream of or within exocrine pancreas development [genetic interaction: PMID 28974684]
Other statements:
- jag1b (located in membrane) [author statement without traceable support: PMID 15830385]